Subunit: TSFM
Organism: Homo sapiens

Complexes listed under this subunit:
- HT_DM_Cluster300: TSFM, R3HCC1L, R3HCC1 [Compleat; PMID 22036573]